HGH1 (family with sequence similarity 203, member A)
Signalling relations curated in SPIKE. Organism: Homo sapiens.

Interacts with: GTF3C1 (Y2H) [PMID 17145710]; TRIT1 (Y2H) [PMID 17145710]; APOM (Y2H) [PMID 17145710]; MED31 (Y2H) [PMID 17145710]; POLA2 (Y2H) [PMID 17145710]; RPA1 (Y2H) [PMID 17145710]; PTN (Y2H) [PMID 17145710]; ATG2A (IP) [PMID 20562859]